Organism: Escherichia coli K-12 MG1655
General function: Involved in catalytic activity
Specific function: Acts as a radical domain for damaged PFL and possibly other radical proteins

Metabolites:
2-Ketobutyric acid; Acetyl-CoA; Coenzyme A; Formic acid; Propionyl-CoA; Pyruvic acid

Gene Ontology:
Function: catalytic activity
Process: metabolic process

References:
PMID 9278503, PMID 7984428, PMID 10493123, PMID 16738553, PMID 2836397, PMID 11444864, PMID 9868784, PMID 9600841, PMID 11932447, PMID 9205837, PMID 18723842

Protein: Autonomous glycyl radical cofactor (grcA, b2579, UniProt P68066)